Isopentenyl diphosphate biosynthesis via DXP pathway in Kitasatospora griseola (Streptomyces griseolosporeus)

Class: Isoprenoid biosynthesis

Sub-pathway: isopentenyl diphosphate from 1-deoxy-D-xylulose 5-phosphate
Step 1 of 6: 1-deoxy-D-xylulose 5-phosphate reductoisomerase, gene dxr, UniProt Q9AJD7, EC 1.1.1.267
  1-deoxy-D-xylulose 5-phosphate + NADPH + H(+) => 2-C-methyl-D-erythritol 4-phosphate + NADP(+) [RHEA:13717]
  Cofactors: Mg(2+), Mn(2+)
  Evidence for the pathway: by sequence model
